Reaction class: C1x-C1y:*-O2x:C2y+N1x-C1y+N1b; C2y-C1y:N2x+*-*+O1a:C1c+C1x-C1y+C1y; N2x-N1a:C2y-*:C8y-C8y; O1a-O2x:*-C1y:C1c-C1y
KEGG reaction class RC03343 (atom-type changes at the reaction centre, the different atoms and the matched atoms)

## Substrate-product pairs
2,5-Diamino-6-(5-phospho-D-ribosylamino)pyrimidin-4(3H)-one / Dihydroneopterin phosphate

## Reactions
2,5-Diamino-6-(5-phospho-D-ribosylamino)pyrimidin-4(3H)-one <=> Dihydroneopterin phosphate + H2O (R11072)

## Pathways
Folate biosynthesis (rn00790)
Metabolic pathways (rn01100)
Biosynthesis of cofactors (rn01240)

## Orthologs
2,5-diamino-6-(5-phospho-D-ribosylamino)pyrimidin-4(3H)-one isomerase/dehydratase [EC:4.2.1.160] (K22100)
